(Z)-4-Hydroxyphenylacetaldehyde-oxime (cpd02667) in ModelSEED biochemistry

formula C8H9NO2, charge 0, mass 151.0; SMILES O/N=C\Cc1ccc(O)cc1; InChIKey TVXJJNJGTDWFLD-TWGQIWQCSA-N

Synonyms: (1Z)-(4-hydroxyphenyl)acetaldehyde oxime; (Z)-[(4-hydroxyphenyl)acetaldehyde oxime]; (E)-[p-hydroxyphenylacetaldehyde oxime]; (Z)-(4-hydroxyphenyl)acetaldehyde oxime; (Z)-4-Hydroxyphenylacetaldehyde oxime; (Z)-4-hydroxyphenylacetaldehyde oxime; (Z)-[4-Hydroxyphenylacetaldehyde oxime]; (Z)-p-hydroxyphenylacetaldehyde oxime

KEGG C04353; MetaCyc CPD-1041; ChEBI 15667

Formed in:
- H+ + N,N-Dihydroxy-L-tyrosine => H2O + CO2 + (Z)-4-Hydroxyphenylacetaldehyde-oxime (rxn04971, EC 1.14.13.41)
- N-Hydroxy-L-tyrosine + A <=> CO2 + (Z)-4-Hydroxyphenylacetaldehyde-oxime + AH2 + H2 (rxn07119)
- NADPH + O2 + 2 H+ + N-Hydroxy-L-tyrosine => 2 H2O + NADP + CO2 + (Z)-4-Hydroxyphenylacetaldehyde-oxime (rxn11673, EC 1.14.13.41)
- 2 NADPH + 2 O2 + 2 H+ + L-Tyrosine => 3 H2O + 2 NADP + CO2 + (Z)-4-Hydroxyphenylacetaldehyde-oxime (rxn13966, EC 1.14.13.41)
- NADPH + O2 + L-Tyrosine => H2O + NADP + CO2 + H+ + (Z)-4-Hydroxyphenylacetaldehyde-oxime (rxn31547)
- (E)-4-Hydroxyphenylacetaldehyde-oxime <=> (Z)-4-Hydroxyphenylacetaldehyde-oxime (rxn45684)
Consumed in:
- NADPH + O2 + H+ + (Z)-4-Hydroxyphenylacetaldehyde-oxime => 2 H2O + NADP + 4-Hydroxymandelonitrile (rxn02998)
- NADPH + O2 + H+ + (Z)-4-Hydroxyphenylacetaldehyde-oxime => 2 H2O + NADP + (S)-4-Hydroxymandelonitrile (rxn03993, EC 1.14.13.68)
- NADPH + O2 + H+ + L-Cysteine + (Z)-4-Hydroxyphenylacetaldehyde-oxime => 2 H2O + NADP + S-(Hydroxyphenylacetothiohydroximoyl)-L-cysteine (rxn14331, EC 1.14.-.-)
- (Z)-4-Hydroxyphenylacetaldehyde-oxime => H2O + 4-Hydroxybenzyl cyanide (rxn22651)